Pathway: heme O biosynthesis
Organism: Alkalihalophilus pseudofirmus (strain ATCC BAA-2126 / JCM 17055 / OF4) (Bacillus pseudofirmus)

Class: Porphyrin-containing compound metabolism

Sub-pathway: heme O from protoheme
Step 1 of 1: Protoheme IX farnesyltransferase, gene ctaB (BpOF4_00920), UniProt Q04444, EC 2.5.1.141
  heme b + (2E,6E)-farnesyl diphosphate + H2O = Fe(II)-heme o + diphosphate [RHEA:28070]
  Location: Cell membrane; Multi-pass membrane protein
